# RsfA regulon

Organism: Bacillus subtilis 168
Source: DBTBS 4.1
Positions: relative to the transcription start

A bi-functional transcriptional regulator of genes dependent on SigF (and possibly SigG) in the prespore. Similar to regulatory leucine zipper proteins.

Activated targets (4):
- gpr, spore germination protease: SigF promoter, Juan Wu L, et al. (2000): RG DB
- katX, major catalase in spores: SigF promoter, Juan Wu L, et al. (2000): RG DB
Operon spoIIGA-sigE-sigG
  - sigG, RNA polymerase sporulation-specific sigma factor (sigma-G): SigF promoter, Juan Wu L, et al. (2000): RG DB
Operon yfhQ-fabL-sspE
  - sspE, small acid-soluble spore protein (gamma-type SASP): SigG promoter, Juan Wu L, et al. (2000): RG DB

Repressed targets (2):
- rsfA: SigF promoter, Juan Wu L, et al. (2000): RG DB
- spoIIR, regulator signal of pro-sigma(E) spoIIGA endopeptidase (stage II sporulation): SigF promoter, Juan Wu L, et al. (2000): RG DB
